MNXR160007: Very long O-antigen consisting of 100 repeat units group O:51 to lipopolysaccharide ligase

Reaction: Periplasmic lipopolysaccharide group O:51 with a very long O antigen polysaccharide + undecaprenyl diphosphate = Periplasmic O antigen group O:51 polysaccharide with a very long chain length (100 repeat units) + Core oligosaccharide lipid A
Not balanced or not checked.
Compounds:
- Periplasmic lipopolysaccharide group O:51 with a very long O antigen polysaccharide (MNXM1092155; biggM:LPS51_VL)
- undecaprenyl diphosphate (MNXM1364680; chebi:53042), C55H92O7P2, charge 0, SMILES CC(C)=CCCC(C)=CCCC(C)=CCCC(C)=CCCC(C)=CCCC(C)=CCCC(C)=CCCC(C)=CCCC(C)=CCCC(C)=CCCC(C)=CCOP(=O)(O)OP(=O)(O)O
- Periplasmic O antigen group O:51 polysaccharide with a very long chain length (100 repeat units) (MNXM1092363; biggM:OA51_VL)
- Core oligosaccharide lipid A (MNXM47647; biggM:colipa), C176H307N2O100P4, charge -7, SMILES CCCCCCCCCCCCCC(=O)OC(CCCCCCCCCCC)CC(=O)OC1C(NC(=O)CC(CCCCCCCCCCC)OC(=O)CCCCCCCCCCC)C(OCC2OC(OP(=O)([O-])O)C(NC(=O)CC(O)CCCCCCCCCCC)C(OC(=O)CC(O)CCCCCCCCCCC)C2O)OC(COC2(C(=O)[O-])CC(OC3(C(=O)[O-])CC(OC4(C(=O)[O-])CC(O)C(O)C(C(O)CO)O4)C(OC4OC(C)C(O)C(O)C4O)C(C(O)CO)O3)C(OC3OC(C(O)CO)C(OP(=O)([O-])O)C(OC4OC(C(O)COC5OC(C(O)CO)C(O)C(O)C5O)C(OP(=O)([O-])O)C(OC5OC(COC6OC(CO)C(O)C(O)C6O)C(O)C(OC6OC(CO)C(O)C(O)C6OC6OC(COC7OC(C(O)CO)C(O)C(O)C7O)C(O)C(O)C6O)C5O)C4O)C3O)C(C(O)CO)O2)C1OP(=O)([O-])O

The same reaction in each source database:
- BiGG OA51LVL (Very long O-antigen consisting of 100 repeat units group O:51 to lipopolysaccharide ligase): H+ + Undecaprenyl diphosphate + Periplasmic lipopolysaccharide group O:51 with a very long O antigen polysaccharide = Core oligosaccharide lipid A + Periplasmic O antigen group O:51 polysaccharide with a very long chain length (100 repeat units)
